Left side:
- 5alpha-campestan-3-one [5α-campestan-3-one]: CHEBI:18533; formula C28H48O, charge 0; SMILES CC(C)[C@H](C)CC[C@@H](C)[C@H]1CC[C@H]2[C@@H]3CC[C@H]4CC(=O)CC[C@]4(C)[C@H]3CC[C@]12C
- NADP(+) [NADP(3−)]: CHEBI:58349; formula C21H25N7O17P3, charge -3; SMILES NC(=O)c1ccc[n+]([C@@H]2O[C@H](COP(=O)([O-])OP(=O)([O-])OC[C@H]3O[C@@H](n4cnc5c(N)ncnc54)[C@H](OP(=O)([O-])[O-])[C@@H]3O)[C@@H](O)[C@H]2O)c1
Right side:
- campest-4-en-3-one: CHEBI:18534; formula C28H46O, charge 0; SMILES CC(C)[C@H](C)CC[C@@H](C)[C@H]1CC[C@H]2[C@@H]3CCC4=CC(=O)CC[C@]4(C)[C@H]3CC[C@]12C
- NADPH [NADPH(4−)]: CHEBI:57783; formula C21H26N7O17P3, charge -4; SMILES NC(=O)C1=CN([C@@H]2O[C@H](COP(=O)([O-])OP(=O)([O-])OC[C@H]3O[C@@H](n4cnc5c(N)ncnc54)[C@H](OP(=O)([O-])[O-])[C@@H]3O)[C@@H](O)[C@H]2O)C=CC1
- H(+) [hydron]: CHEBI:15378; formula H, charge 1; SMILES [H+]
Reaction SMILES (left to right): [H][C@@]12CC[C@]3([H])[C@]([H])(CC[C@@]4(C)[C@@]3([H])CC[C@]4([H])[C@H](C)CC[C@@H](C)C(C)C)[C@@]1(C)CCC(=O)C2.NC(=O)C1=CC=C[N+]([C@@H]2O[C@H](COP(=O)([O-])OP(=O)([O-])OC[C@H]3O[C@@H](N4C=NC5=C4N=CN=C5N)[C@H](OP(=O)([O-])[O-])[C@@H]3O)[C@@H](O)[C@H]2O)=C1>>[H][C@@]12CC/C3=C/C(=O)CC[C@]3(C)[C@@]1([H])CC[C@@]1(C)[C@@]2([H])CC[C@]1([H])[C@H](C)CC[C@@H](C)C(C)C.NC(=O)C1=CN([C@@H]2O[C@H](COP(=O)([O-])OP(=O)([O-])OC[C@H]3O[C@@H](N4C=NC5=C4N=CN=C5N)[C@H](OP(=O)([O-])[O-])[C@@H]3O)[C@@H](O)[C@H]2O)C=CC1.[H+]
Status: approved, chemically balanced.

Enzymes curated in Swiss-Prot (2 proteins, 2 organisms):
- Arabidopsis thaliana (Mouse-ear cress): DET2, Steroid 5-alpha-reductase DET2 (Q38944; physiological direction right-to-left; experimental; PMID:22822057)
- Brachypodium distachyon (Purple false brome) (Trachynia distachya): DET2, Protein DEETIOLATED 2 (I1HTF7; physiological direction right-to-left; experimental; PMID:32146811)

Literature: PMID:22822057, PMID:15993049

These participants make up RHEA:54416: 5alpha-campestan-3-one + NADP(+) = campest-4-en-3-one + NADPH + H(+)
Gene Ontology function: GO:0047751 3-oxo-5-alpha-steroid 4-dehydrogenase (NADP+) activity
Cross-references: MetaCyc RXN-711; KEGG R07429
Specific form of: a 3-oxo-5alpha-steroid + NADP(+) = a 3-oxo-Delta(4)-steroid + NADPH + H(+) (RHEA:54384)
